Category: Neuropeptide W/neuropeptide B receptors
Organism: Homo sapiens
Source: scConnect, family

Members (2):
1. NPBWR1, NPBWR2